Organism: Bos taurus
Type: enzyme
EC: 3.1.3.16, 3.1.3.48
General function: Signal transduction mechanisms
Specific function: Can dephosphorylate single and diphosphorylated synthetic MAPK peptides, with preference for the phosphotyrosine and diphosphorylated forms over phosphothreonine. In vitro, dephosphorylates p-nitrophenyl phosphate (pNPP).

Associated metabolites
L-Tyrosine; Phosphate

Protein: Dual specificity protein phosphatase 18 (gene DUSP18, UniProt Q5BIP9, BMDBP00187)